Candidate Homo sapiens genes, from OCR of the figure and alias matching: ERBB3, AREG, NRG1, EREG, BTC, EGFR
Candidate Mus musculus genes, from OCR of the figure and alias matching: Erbb3, Areg, Nrg1, Ereg, Btc, Egfr

Caption: Schematic showing the roles of EGFR ligands and NRG1 in the regulation of timing of ovulation and oocyte maturation. LH induces the expression of EGF‐like factor, AREG, EREG, and BTC in granulosa cells. These factors act on EGFR expressed in both granulosa cells and cumulus cells to stimulate both the ERK1/2 pathway and PKC‐dependent signaling pathway. Both pathways activate gene expressions involved in the ovulation process in granulosa cells. However, the erratic activation of PKC accelerates oocyte meiotic progression due to the early closure of gap junctional communication between cumulus cells and oocyte. LH‐induced NRG1 that selectively acts on ErbB3/2 heterodimer decreases PKC activity to a physiological level. The controlling functions by NRG1 adjust the timing of oocyte maturation to the timing of ovulation
Paper: Roles of epidermal growth factor (EGF)‐like factor in the ovulation process. Masayuki Shimada, et al. Reprod Med Biol. 2016 Oct;15(4):201-216. PMC5715866, F6
Pathway figure: Schematic showing the roles of EGFR ligands and NRG1 in the regulation of timing of ovulation and oocyte maturation
